Relations of Homo sapiens CTSK in Comparative Toxicogenomics Database, through Pathway Commons
Pathway Commons computed the links between genes from records about chemicals. Many just mean that two genes share a chemical or a treatment in the cited papers.

CTSK changes the state of CXCL1; CXCL10; CXCL2; CXCL3.
CTSK has its expression controlled by CSF1 [PMID 21127049]; TGFB1 [PMID 30165855]; TNFSF11.
CTSK is affected by (R)-adrenaline [PMID 12729923]; 17beta-estradiol [PMID 19693291, 30165855, 31614463]; 4,4'-sulfonyldiphenol [PMID 34186270]; Bisphenol B [PMID 34186270]; CGP 52608 [PMID 28238834]; N,N,N',N'-tetrakis(2-pyridylmethyl)ethylenediamine [PMID 19013360]; Resveratrol [PMID 16267019]; acrylamide [PMID 32763439]; all-trans-retinoic acid [PMID 23724009]; aluminium oxide [PMID 19464052]; anagliptin [PMID 31586451]; aristolochic acid A [PMID 33212167]; belinostat [PMID 27188386]; benzo[a]pyrene diol epoxide I [PMID 20382639]; bis(2-chloroethyl) sulfide [PMID 33491125]; bisphenol A [PMID 26063408, 27685785, 31601247, 34186270, 35504463]; bisphenol F [PMID 34186270]; calcitriol [PMID 26485663]; carbamazepine [PMID 25979313]; chloropicrin [PMID 26352163, 28476498]; chondroitin sulfate [PMID 25833952]; cyanamide; cyclosporin A [PMID 25562108, 27989131, 34681664]; dexamethasone [PMID 25047013]; doxorubicin [PMID 29803840].
CTSK is affected by hydralazine [PMID 17183730]; hydrogen peroxide [PMID 31586451]; lipopolysaccharide [PMID 21127049]; niclosamide [PMID 26792726]; ochratoxin A [PMID 30763683]; ozone [PMID 35430440]; polychlorobiphenyl [PMID 21334430]; temozolomide [PMID 31758290]; testosterone [PMID 33359661]; triclosan [PMID 34681664]; tris(2-butoxyethyl) phosphate [PMID 29024780]; valproic acid [PMID 17183730, 23179753, 25979313, 29154799].
CTSK is in a complex with RORA.